Sodium Glutamate
Nauphoeta cinerea, Comparative Toxicogenomics Database, MeSH D012970

Interactions in context:
- [Methylmercury Compounds co-treated with Sodium Glutamate] results in increased expression of GSTD1 mRNA (PMID 32007422)
- [Methylmercury Compounds co-treated with Sodium Glutamate] results in increased expression of GSTS2 mRNA (PMID 32007422)
